EC 3.1.1.1: carboxylesterase (BRENDA) (part 17 of 22)
Reaction: a carboxylic ester + H2O = an alcohol + a carboxylate

Müller-Santos, M.; de Souza, E.M.; Pedrosa, Fde O.; Mitchell, D.A., Longhi, S.; Carrière, F.; Canaan, S.; Krieger, N. First evidence for the salt-dependent folding and activity of an esterase from the halophilic archaea Haloarcula marismortui (2009), Biochim. Biophys. Acta, 1791, 719-729.
Organisms: Haloarcula marismortui
Protein: lipC (Q5V5N6)
Substrates and products: specific activities on tri-, di- and monoacylglycerols are much lower than those measured with the shorter-chain vinyl esters and decreases with increasing acyl chain length. No detectable activity of the enzyme on vinyl esters and glycerol esters that have acyl chains longer than 12 carbon atoms; vinyl acetate + H2O -> vinyl alcohol + acetate (30.5% of the activity with vinyl butyrate); vinyl butyrate + H2O -> vinyl alcohol + butyrate; vinyl hexanoate + H2O -> vinyl alcohol + hexanoate (68% of the activity with vinyl butyrate); vinyl propionate + H2O -> vinyl alcohol + propionate (55% of the activity with vinyl butyrate)
Metals and ions: KCl (activity is optimal in the presence of 3 M KCl and no activity is detected in the absence of salts. The enzyme is totally unfolded in salt-free medium and secondary structure appears in the presence of 0.25-0.5 M KCl. After salt depletion, the protein is able to recover 60% of its initial activity when 2 M KCl is added)
Inhibitors (-): 5-methoxy-3-(4-phenoxyphenyl)-3H-[1,3,4]oxadiazol-2-one (half-inactivation time is 15 min, at an inhibitor:enzyme molar ratio of 100:1); E600 (half-inactivation times of 20 s, at an inhibitor:enzyme molar ratio is 10:1); phenylmethylsulfonyl fluoride (half-inactivation times is 10 s, at an inhibitor:enzyme molar ratio of 10:1)
Specific activity: 590 µmol/min/mg (pH 8.5, temperature not specified in the publication, substrate: vinyl butyrate)
pH optimum: 8.5 (substrate: vinyl butyrate)
pH range: 5-9 (not active on vinyl butyrate at pH values below 5.0, above pH 5.0 the specific activity increases with pH, reaching a maximum of 590 U/mg at pH 8.5, pH 9.0: 78% of the maximum activity, substrate: vinyl butyrate)
pI: 4.2 (calculated from sequence)
Thermal stability: 40 °C (2 h, no loss of activity); 50 °C (2 h, 4.5% loss of activity); 60 °C (5 min, complete loss of activity)
Stability: the enzyme is totally unfolded in salt-free medium and secondary structure appears in the presence of 0.25–0.5 M KCl. After salt depletion, the protein is able to recover 60% of its initial activity when 2 M KCl is added
Cloning: expressed in Escherichia coli
Names used: LipC

Harmat, V.; Domokos, K.; Menyhard, D.K.; Pallo, A.; Szeltner, Z.; Szamosi, I.; Beke-Somfai, T.; Naray-Szabo, G., Polgar, L. Structure and catalysis of acylaminoacyl peptidase: closed and open subunits of a dimer oligopeptidase (2011), J. Biol. Chem., 286, 1987-1998.
Organisms: Aeropyrum pernix, Aeropyrum pernix DSM 11879
Protein: APE_1547.1 (Q9YBQ2) [Aeropyrum pernix, Aeropyrum pernix DSM 11879]
Substrates and products: 4-nitrophenyl octanoate + H2O -> 4-nitrophenol + octanoate [Aeropyrum pernix, Aeropyrum pernix DSM 11879]
KM: 0.0117 mM for 4-nitrophenyl octanoate (pH 7.0, 70°C, mutant enzyme D524N) [Aeropyrum pernix]; 0.0232 mM for 4-nitrophenyl octanoate (pH 7.0, 70°C, wild-type enzyme) [Aeropyrum pernix]; 0.0266 mM for 4-nitrophenyl octanoate (pH 7.0, 70°C, mutant enzyme D524A) [Aeropyrum pernix]
kcat: 0.0313 s-1 for 4-nitrophenyl octanoate (pH 7.0, 70°C, mutant enzyme D524A) [Aeropyrum pernix]; 0.032 s-1 for 4-nitrophenyl octanoate (pH 7.0, 70°C, mutant enzyme D524N) [Aeropyrum pernix]; 8.67 s-1 for 4-nitrophenyl octanoate (pH 7.0, 70°C, wild-type enzyme) [Aeropyrum pernix]
kcat/KM: 1.18 mM-1 s-1 for 4-nitrophenyl octanoate (pH 7.0, 70°C, mutant enzyme D524A) [Aeropyrum pernix]; 2.74 mM-1 s-1 for 4-nitrophenyl octanoate (pH 7.0, 70°C, mutant enzyme D524N) [Aeropyrum pernix]; 374 mM-1 s-1 for 4-nitrophenyl octanoate (pH 7.0, 70°C, wild-type enzyme) [Aeropyrum pernix]
Variants: D524A (the mutation affects the closed, active form of the enzyme, disrupting its catalytic triad. The wild-type enzyme exhibits a bell-shaped pH-rate profile (optimum at pH 7.5), whereas the rate constants for the D524A and D524N variants increase to about pH 9. The kcat/Km values is much lower compared with those of the wild-type enzyme) [Aeropyrum pernix]; D524N (the mutation affects the closed, active form of the enzyme, disrupting its catalytic triad. The wild-type enzyme exhibits a bell-shaped pH-rate profile (optimum at pH 7.5), whereas the rate constants for the D524A and D524N variants increase to about pH 9. The kcat/Km values is much lower compared with those of the wild-type enzyme) [Aeropyrum pernix]
Subunits: homodimer (the monomer subunit is composed of one hydrolase and one propeller domain. In the homodimeric structures only one subunit displayed the closed form of the enzyme. The other subunit exhibits an open gate to the catalytic site, thus revealing the structural basis that controls the oligopeptidase activity) [Aeropyrum pernix]
Molecular weight: 63030 Da [Aeropyrum pernix]
pH optimum: 7.5 (wild-type enzyme) [Aeropyrum pernix]; 9 (the rate constants for the D524A and D524N variants increase to about pH 9) [Aeropyrum pernix]
pH range: 5.8-8.8 (pH 5.8: about% of maximal activity, pH 8.8: about% of maximal activity) [Aeropyrum pernix]
Crystal structure: hanging drop method, crystal structure determination of the native and two mutant structures (D524N and D524A) [Aeropyrum pernix]

Camacho, R.M.; Mateos, J.C.; Gonzalez-Reynoso, O.; Prado, L.A.; Cordova, J. Production and characterization of esterase and lipase from Haloarcula marismortui (2009), J. Ind. Microbiol. Biotechnol., 36, 901-909.
Organisms: Haloarcula marismortui, Haloarcula marismortui DSM 3752
Substrates and products: 4-nitrophenyl pentanoate + H2O -> 4-nitrophenol + pentanoate [Haloarcula marismortui, Haloarcula marismortui DSM 3752]
Metals and ions: NaCl (presence of two esterase activities, one of them more active at low salt concentrations, and the second one is more active at high salt concentrations) [Haloarcula marismortui]
Localisation: intracellular [Haloarcula marismortui]
Temperature optimum: 45 °C [Haloarcula marismortui]
Temperature range: 25-70 °C (25°C: esterase shows 55.9% relative activity, 70°C: 23.3% of maximal activity) [Haloarcula marismortui]

Rao, L.; Zhao, X.; Pan, F.; Li, Y.; Xue, Y.; Ma, Y.; Lu, J.R. Solution behavior and activity of a halophilic esterase under high salt concentration (2009), PLoS One, 4, e6980.
Organisms: Haloarcula marismortui, Haloarcula marismortui DSM 3752
Protein: lipC (Q5V5N6) [Haloarcula marismortui, Haloarcula marismortui DSM 3752]
Substrates and products: 4-nitrophenyl acetate + H2O -> 4-nitrophenol + acetate [Haloarcula marismortui, Haloarcula marismortui DSM 3752]; 4-nitrophenyl butyrate + H2O -> 4-nitrophenol + butyrate (about 60% of the activity with 4-nitrophenyl acetate) [Haloarcula marismortui, Haloarcula marismortui DSM 3752]; 4-nitrophenyl hexanoate + H2O -> 4-nitrophenol + hexanoate (about 30% of the activity with 4-nitrophenyl acetate) [Haloarcula marismortui, Haloarcula marismortui DSM 3752]; 4-nitrophenyl octanoate + H2O -> 4-nitrophenol + octanoate (about 5% of the activity with 4-nitrophenyl acetate) [Haloarcula marismortui, Haloarcula marismortui DSM 3752]; 4-nitrophenyl propanoate + H2O -> 4-nitrophenol + propanoate (about 95% of the activity with 4-nitrophenyl acetate) [Haloarcula marismortui, Haloarcula marismortui DSM 3752]
Metals and ions: KCl (optimal concentration: 3.0 M) [Haloarcula marismortui]; NaCl (optimal concentration: 3.4 M) [Haloarcula marismortui]
Subunits: x * 50000, SDS-PAGE [Haloarcula marismortui]
Molecular weight: 50000 Da (x * 50000, SDS-PAGE) [Haloarcula marismortui]
pH optimum: 9.5 [Haloarcula marismortui]
pH range: 8-10 (pH 8.0: about 50% of maximal activity, pH 10.0: about 60% of maximal activity) [Haloarcula marismortui]
Temperature optimum: 45 °C [Haloarcula marismortui]
Temperature range: 40-55 °C (40°C: about 65% of maximal activity, 55°C: about 75% of maximal activity) [Haloarcula marismortui]
Thermal stability: 50 °C (whilst salt addition helps stabilize the enzyme below 50°C, the opposite effect is produced above it) [Haloarcula marismortui]
Stability: influence of NaCl on the stability of the enzyme is highly temperature dependent. At 22°C, the enzyme retains its highest activity when incubated at the high salt concentration of 3.4 M NaCl for over 100 hours. In contrast, the enzyme steadily loses its activity without salt, with most of its activity being lost within 50 h. As the incubation temperature is raised to 37°C, the activities under both solution conditions show a clear sign of decline, although the presence of 3.4 M NaCl sustains the activity more effectively. When the incubation temperature reaches 55°C, the rates of activity loss are significantly increased with and without the addition of 3.4 M NaCl. With further increase in temperature to 60°C the trend of acceleration of activity loss continues and salt addition again accelerates the rate of denaturation, confirming that whilst salt addition helps stabilize the enzyme below 50°C, the opposite effect is produced above it [Haloarcula marismortui]
Cloning: overexpressed from Escherichia coli BL21 [Haloarcula marismortui]
Names used: LipC [Haloarcula marismortui]

Liu, C.; Yang, G.; Wu, L.; Tian, G.; Zhang, Z.; Feng, Y. Switch of substrate specificity of hyperthermophilic acylaminoacyl peptidase by combination of protein and solvent engineering (2011), Protein Cell, 2, 497-506.
Organisms: Aeropyrum pernix, Aeropyrum pernix DSM 11879
Protein: APE_1547.1 (Q9YBQ2) [Aeropyrum pernix, Aeropyrum pernix DSM 11879]
Substrates and products: 4-nitrophenyl dodecanoate + H2O -> 4-nitrophenol + dodecanoate (switch of substrate specificity of hyperthermophilic promiscuous acylaminoacyl peptidase by combination of protein and solvent engineering into a specific carboxylesterase) [Aeropyrum pernix, Aeropyrum pernix DSM 11879]
KM: 0.00075 mM for 4-nitrophenyl dodecanoate (pH 8.0, 60°C, mutant enzyme W474Q/R526V/T560W) [Aeropyrum pernix]; 0.00076 mM for 4-nitrophenyl dodecanoate (pH 8.0, 60°C, mutant enzyme F488Y/R526V/T560W) [Aeropyrum pernix]; 0.00101 mM for 4-nitrophenyl dodecanoate (pH 8.0, 60°C, mutant enzyme F488W/R526V/T560W) [Aeropyrum pernix]; 0.00122 mM for 4-nitrophenyl dodecanoate (pH 8.0, 60°C, mutant enzyme R526V/T560W) [Aeropyrum pernix]; 0.00183 mM for 4-nitrophenyl dodecanoate (pH 8.0, 60°C, mutant enzyme W474A/R526V/T560W) [Aeropyrum pernix]; 0.00234 mM for 4-nitrophenyl dodecanoate (pH 8.0, 60°C, mutant enzyme W474V/F488G/R526V/T560W) [Aeropyrum pernix]; 0.00243 mM for 4-nitrophenyl dodecanoate (pH 8.0, 60°C, mutant enzyme W474V/R526V/T560W) [Aeropyrum pernix]; 0.00388 mM for 4-nitrophenyl dodecanoate (pH 8.0, 60°C, mutant enzyme F488P/R526V/T560W) [Aeropyrum pernix]; 0.00579 mM for 4-nitrophenyl dodecanoate (pH 8.0, 60°C, mutant enzyme F488S/R526V/T560W) [Aeropyrum pernix]; 0.00737 mM for 4-nitrophenyl dodecanoate (pH 8.0, 60°C, mutant enzyme F488A/R526V/T560W) [Aeropyrum pernix]; 0.00834 mM for 4-nitrophenyl dodecanoate (pH 8.0, 60°C, mutant enzyme F488G/R526V/T560W) [Aeropyrum pernix]; 0.00862 mM for 4-nitrophenyl dodecanoate (pH 8.0, 60°C, wild-type enzyme) [Aeropyrum pernix]; 0.0118 mM for 4-nitrophenyl dodecanoate (pH 8.0, 60°C, mutant enzyme R526V) [Aeropyrum pernix]
kcat: 1.35 s-1 for 4-nitrophenyl dodecanoate (pH 8.0, 60°C, wild-type enzyme) [Aeropyrum pernix]; 1.73 s-1 for 4-nitrophenyl dodecanoate (pH 8.0, 60°C, mutant enzyme F488W/R526V/T560W) [Aeropyrum pernix]; 2.05 s-1 for 4-nitrophenyl dodecanoate (pH 8.0, 60°C, mutant enzyme F488Y/R526V/T560W) [Aeropyrum pernix]; 5.29 s-1 for 4-nitrophenyl dodecanoate (pH 8.0, 60°C, mutant enzyme W474Q/R526V/T560W) [Aeropyrum pernix]; 5.47 s-1 for 4-nitrophenyl dodecanoate (pH 8.0, 60°C, mutant enzyme R526V) [Aeropyrum pernix]; 7.96 s-1 for 4-nitrophenyl dodecanoate (pH 8.0, 60°C, mutant enzyme R526V/T560W) [Aeropyrum pernix]; 8.17 s-1 for 4-nitrophenyl dodecanoate (pH 8.0, 60°C, mutant enzyme F488P/R526V/T560W) [Aeropyrum pernix]; 10.45 s-1 for 4-nitrophenyl dodecanoate (pH 8.0, 60°C, mutant enzyme F488S/R526V/T560W) [Aeropyrum pernix]; 12.08 s-1 for 4-nitrophenyl dodecanoate (pH 8.0, 60°C, mutant enzyme F488A/R526V/T560W) [Aeropyrum pernix]; 12.61 s-1 for 4-nitrophenyl dodecanoate (pH 8.0, 60°C, mutant enzyme W474A/R526V/T560W) [Aeropyrum pernix]; 17.17 s-1 for 4-nitrophenyl dodecanoate (pH 8.0, 60°C, mutant enzyme F488G/R526V/T560W) [Aeropyrum pernix]; 23.5 s-1 for 4-nitrophenyl dodecanoate (pH 8.0, 60°C, mutant enzyme W474V/R526V/T560W) [Aeropyrum pernix]; 26.25 s-1 for 4-nitrophenyl dodecanoate (pH 8.0, 60°C, mutant enzyme W474V/F488G/R526V/T560W) [Aeropyrum pernix]
kcat/KM: 157.2 mM-1 s-1 for 4-nitrophenyl dodecanoate (pH 8.0, 60°C, wild-type enzyme) [Aeropyrum pernix]; 462.5 mM-1 s-1 for 4-nitrophenyl dodecanoate (pH 8.0, 60°C, mutant enzyme R526V) [Aeropyrum pernix]; 1638 mM-1 s-1 for 4-nitrophenyl dodecanoate (pH 8.0, 60°C, mutant enzyme F488A/R526V/T560W) [Aeropyrum pernix]; 1712 mM-1 s-1 for 4-nitrophenyl dodecanoate (pH 8.0, 60°C, mutant enzyme F488W/R526V/T560W) [Aeropyrum pernix]; 1804 mM-1 s-1 for 4-nitrophenyl dodecanoate (pH 8.0, 60°C, mutant enzyme F488S/R526V/T560W) [Aeropyrum pernix]; 2059 mM-1 s-1 for 4-nitrophenyl dodecanoate (pH 8.0, 60°C, mutant enzyme F488G/R526V/T560W) [Aeropyrum pernix]; 2107 mM-1 s-1 for 4-nitrophenyl dodecanoate (pH 8.0, 60°C, mutant enzyme F488P/R526V/T560W) [Aeropyrum pernix]; 2703 mM-1 s-1 for 4-nitrophenyl dodecanoate (pH 8.0, 60°C, mutant enzyme F488Y/R526V/T560W) [Aeropyrum pernix]; 6528 mM-1 s-1 for 4-nitrophenyl dodecanoate (pH 8.0, 60°C, mutant enzyme R526V/T560W) [Aeropyrum pernix]; 6876 mM-1 s-1 for 4-nitrophenyl dodecanoate (pH 8.0, 60°C, mutant enzyme W474A/R526V/T560W) [Aeropyrum pernix]; 7018 mM-1 s-1 for 4-nitrophenyl dodecanoate (pH 8.0, 60°C, mutant enzyme W474Q/R526V/T560W) [Aeropyrum pernix]; 9662 mM-1 s-1 for 4-nitrophenyl dodecanoate (pH 8.0, 60°C, mutant enzyme W474V/R526V/T560W) [Aeropyrum pernix]; 11220 mM-1 s-1 for 4-nitrophenyl dodecanoate (pH 8.0, 60°C, mutant enzyme W474V/F488G/R526V/T560W) [Aeropyrum pernix]
Variants: F488G/R526V/T560W (1.55fold increase in activity with 4-nitrophenyl dodecanoate compared to activity of mutant R526V/T560W) [Aeropyrum pernix]; the esterase activity of the mutant R526V (this mutation transforms a promiscuous acylaminoacyl peptidase into a specific carboxylesterase) towards substrates with long acyl chains is enhanced by protein engineering and solvent optimization. The substrate preference of the enzyme can be further changed from 4-nitrophenyl octanoate to 4-nitrophenyl dodecanoate by protein and solvent engineering [Aeropyrum pernix]; R526V (mutant enzyme with high esterase activity, extreme thermal stability, and high tolerance to organic solvents) [Aeropyrum pernix]; R526V/T560W (1.5fold increase in activity with 4-nitrophenyl dodecanoate compared to activity of mutant R526V) [Aeropyrum pernix]; W474V/F488G/R526V/T560W (the mutant enzyme has 7fold higher catalytic efficiency (kcat/Km) for 4-nitrophenyl dodecanoate than the mutant enzyme R526V) [Aeropyrum pernix]; W474V/R526V/T560W (3.11fold increase in activity with 4-nitrophenyl dodecanoate compared to activity of mutant R526V/T560W) [Aeropyrum pernix]

Greenblatt, H.M.; Otto, T.C.; Kirkpatrick, M.G.; Kovaleva, E.; Brown, S.; Buchman, G.; Cerasoli, D.M.; Sussman, J.L. Structure of recombinant human carboxylesterase 1 isolated from whole cabbage looper larvae (2012), Acta Crystallogr. Sect. F, 68, 269-272.
Organisms: Homo sapiens
Protein: CES1 (P23141)
Substrates and products: 4-nitrophenyl butyrate + H2O -> 4-nitrophenol + butyrate
Source tissue: liver
Subunits: x * 60000, SDS-PAGE
Molecular weight: 60000 Da (x * 60000, SDS-PAGE)
Crystal structure: using a mixture consisting of 45% protein solution, 45% of condition No. 83 (2 M ammonium sulfate, 0.1 M bis-Tris pH 6.5, adjusted from pH 5.5) and 10% of condition No. 21 (2 M sodium thiocyanate)
Cloning: expressed in Trichoplusia ni larvae
Purification: Fractogel EMD SO3 (M) cation-exchange column chromatography and Toyopearl GigaCap Q-650 anion-exchange column chromatography
Names used: carboxylesterase 1; CES1

Amissah, F.; Duverna, R.; Aguilar, B.J.; Poku, R.A.; Kiros, G.E.; Lamango, N.S. Polyisoprenylated methylated protein methyl esterase overexpression and hyperactivity promotes lung cancer progression (2014), Am. J. Cancer Res., 4, 116-134.
Organisms: Homo sapiens
Natural substrates and products: polyisoprenylated methylated protein + H2O -> ?
Substrates and products: N-(4-nitrobenzoyl)-S-trans,trans-farnesyl-L-cysteine methyl ester + H2O -> ? (specific enzyme substrate)
Inhibitors (-): 2-[[(2E,6E)-3,7,11-trimethyldodeca-2,6,10-trien-1-yl]sulfanyl]ethanesulfonyl fluoride
Function: malfunction (polyisoprenylated methylated protein methyl esterase inhibition modulates polyisoprenylated protein function. Enzyme inhibition disrupts actin filament assembly, significantly inhibits cell migration and alters the transcription of cancer-related genes. Enzyme inhibition disrupts actin cytoskeleton organization, effects on F-actin filaments and Ras proteins, overview); physiological function (polyisoprenylated proteins play important roles in carcinogenesis, elevated PMPMEase activity spurs cell growth and migration)
Source tissue: A-549 cell (enzyme overexpression); fibroblast (lung); lung; lung cancer cell (enzyme overexpression); NCI-H460 cell (enzyme overexpression); WI-38 cell
pH optimum: 7.4 (assay at)
Temperature optimum: 37 °C (assay at)
Application: diagnostics (possible use of the enzyme as a protein biomarker and drug target for lung cancer)
Names used: PMPMEase; polyisoprenylated methylated protein methyl esterase

Kim, J.; Kim, S.; Yoon, S.; Hong, E.; Ryu, Y. Improved enantioselectivity of thermostable esterase from Archaeoglobus fulgidus toward (S)-ketoprofen ethyl ester by directed evolution and characterization of mutant esterases (2015), Appl. Microbiol. Biotechnol., 99, 6293-301.
Organisms: Archaeoglobus fulgidus
Substrates and products: (R)-ketoprofen ethyl ester + H2O -> (R)-ketoprofen + ethanol ((R)-ketoprofen or (S)-ketoprofen is produced by esterase hydrolysis of the ester bond of (R,S)-ketoprofen ethyl ester); (S)-ketoprofen ethyl ester + H2O -> (S)-ketoprofen + ethanol (the wild-type enzyme shows low enantioselectivity toward (S)-ketoprofen ethyl ester. Mutant enzymes V138G and V138G/L200R shows improved enantioselectivity toward (S)-ketoprofen ethyl ester. The enantioselectivity of V138G and V138G/L200R is greatly improved in Tween 80)
Activators (+): DMSO (10% (v/v), activity and enantioselectivity of mutant enzyme V138G toward (S)-ketoprofen ethyl ester is greatly increased. 10% and 20% (v/v) decreases activity of wild-type and mutant enzyme V138G/L200R); n-hexane (20% (v/v), activity and enantioselectivity of mutant enzyme V138G toward (S)-ketoprofen ethyl ester is greatly increased. 10% (v/v), activity of wild-type enzyme and mutant enzyme V138G/L200R is increased)
Inhibitors (-): 1-butanol (10% (v/v), complete loss of activity, wild-type enzyme and mutant enzymes V138G and V138G/L200R); 1-propanol (10% (v/v), complete loss of activity, wild-type enzyme and mutant enzymes V138G and V138G/L200R); acetone (20% (v/v), complete loss of activity, wild-type enzyme and mutant enzymes V138G and V138G/L200R); acetonitrile (20% (v/v), complete loss of activity, wild-type enzyme and mutant enzymes V138G and V138G/L200R); DMF (10% (v/v) and 20% (v/v), strong decrease in activity of wild-type enzyme and mutant enzymes V138G and V138G/L200R); DMSO (10% (v/v), activity and enantioselectivity of mutant enzyme V138G toward (S)-ketoprofen ethyl ester is greatly increased. 10% (v/v) and 20% (v/v) decreases activity of wild-type and mutant enzyme V138G/L200R); ethanol (20% (v/v), complete loss of activity, wild-type enzyme and mutant enzymes V138G and V138G/L200R); Isopropanol (20% (v/v), complete loss of activity, wild-type enzyme and mutant enzymes V138G and V138G/L200R); methanol (10% (v/v) and 20% (v/v), strong decrease in activity of wild-type enzyme and mutant enzymes V138G and V138G/L200R); n-hexane (20% (v/v), activity and enantioselectivity of mutant enzyme V138G toward (S)-ketoprofen ethyl ester is greatly increased. 10% (v/v), activity of wild-type enzyme and mutant enzyme V138G/L200R is increased)
KM: 3.1 mM for (S)-ketoprofen ethyl ester (pH 8.0, 80°C, wild-type enzyme); 3.9 mM for (S)-ketoprofen ethyl ester (pH 6.0, 80°C, mutant enzyme V138G/L200R); 20.9 mM for (S)-ketoprofen ethyl ester (pH 8.0, 80°C, mutant enzyme V138G)
kcat: 65.4 s-1 for (S)-ketoprofen ethyl ester (pH 8.0, 80°C, wild-type enzyme); 83.9 s-1 for (S)-ketoprofen ethyl ester (pH 6.0, 80°C, mutant enzyme V138G/L200R); 385.5 s-1 for (S)-ketoprofen ethyl ester (pH 8.0, 80°C, mutant enzyme V138G)
kcat/KM: 18.5 mM-1 s-1 for (S)-ketoprofen ethyl ester (pH 8.0, 80°C, mutant enzyme V138G); 21 mM-1 s-1 for (S)-ketoprofen ethyl ester (pH 8.0, 80°C, wild-type enzyme); 21.3 mM-1 s-1 for (S)-ketoprofen ethyl ester (pH 6.0, 80°C, mutant enzyme V138G/L200R)
Variants: V138G (mutant enzyme shows improved enantioselectivity. The mutant enzyme shows higher Vmax and kcat values than the wild-type enzyme, but the kcat/Km value of V138G decreases relative to Est-AF, due to an increase in its Km value); V138G/L200R (mutant enzyme shows improved enantioselectivity. Thermostability and resistance to additives or organic solvents is similar to wild-type enzyme)
pH optimum: 6 (mutant enzyme V138G/L200R shows the highest enzyme activity at pH 6.0); 8 (wild-type enzyme and mutant enzyme V138G show the highest enzyme activity at pH 8.0)
pH range: 4.8-9 (pH 4.8: about 85% of maximal activity, pH 9.0: about 40% of maximal activity, mutant enzyme V138G/L200R); 4.8-10 (pH 4.8: about 55% of maximal activity, pH 10.0: about 75% of maximal activity, wild-type enzyme); 4.8-11 (pH 4.8: about 75% of maximal activity, pH 11.0: about 75% of maximal activity, mutant enzyme V138G)
Temperature optimum: 70 °C (assay at); 80 °C
Temperature range: 50-95 °C (50°C: about 65% of maximal activity, 95°C: about 70% of maximal acttivity, wild-type enzyme)
Thermal stability: 80 °C (the enzyme activity of V138G/L200R is rapidly decreased above 80°C); 95 °C (the enzyme activity of wild-type enzyme and mutant enzyme V138G remains greater than 70% at 95°C after 30 min)
Cloning: expression in Escherichia coli
Names used: Est-AF

Dou, S.; Kong, X.D.; Ma, B.D.; Chen, Q.; Zhang, J.; Zhou, J.; Xu, J.H. Crystal structures of Pseudomonas putida esterase reveal the functional role of residues 187 and 287 in substrate binding and chiral recognition (2014), Biochem. Biophys. Res. Commun., 446, 1145-1150.
Organisms: Pseudomonas putida, Pseudomonas putida ECU1011
Substrates and products: rac-2-acetoxy-2-(2'-chlorophenyl) acetate + H2O -> ? [Pseudomonas putida, Pseudomonas putida ECU1011]
Variants: D287A (the mutant shows about 81fold increase in activity and significant decrease in enantioselectivity towards rac-2-acetoxy-2-(2'-chlorophenyl) acetate compared to the wild type) [Pseudomonas putida]; W187H (the mutant shows about 100fold increase in activity towards rac-2-acetoxy-2-(2'-chlorophenyl) acetate compared to the wild type) [Pseudomonas putida]
Crystal structure: sitting drop vapor diffusion method, using 0.1 M HEPES/MOPS-Na, pH 7.5, 12.5% (w/v) PEG1000, 12.5% (w/v) PEG3350, 12.5% (v/v) 2-methyl-2,4-pentanediol, 0.03 M MgCl2, and 0.03 M CaCl2 [Pseudomonas putida]
Cloning: expressed in Escherichia coli BL21(DE3) cells [Pseudomonas putida]
Purification: Ni-NTA column chromatography and Superdex 75 gel filtration [Pseudomonas putida]
Names used: esterase [Pseudomonas putida]; PPE [Pseudomonas putida]

Xiang, D.F.; Kumaran, D.; Swaminathan, S.; Raushel, F.M. Structural characterization and function determination of a nonspecific carboxylate esterase from the amidohydrolase superfamily with a promiscuous ability to hydrolyze methylphosphonate esters (2014), Biochemistry, 53, 3476-3485.
Organisms: Cereibacter sphaeroides
Substrates and products: 1,4-diacetoxybenzene + H2O -> ?; 1-naphthyl acetate + H2O -> 1-naphthol + acetate; 1-naphthyl butyrate + H2O -> 1-naphthol + butyrate; 2-naphthyl acetate + H2O -> 2-naphthol + acetate; 2-naphthyl propionate + H2O -> 2-naphthol + propionate; 2-phenethyl acetate + H2O -> 2-phenylethanol + acetate; 2-thionaphthyl acetate + H2O -> 2-thionaphthol + acetate; 3-acetoxypyridine + H2O -> ?; 4'-chloroacetanilide + H2O -> ?; 4-hydroxyphenyl acetate + H2O -> 4-hydroxyphenol + acetate; 4-methylbenzyl acetate + H2O -> 4-methylbenzyl alcohol + acetate; 4-methylumbelliferyl acetate + H2O -> 4-methylumbelliferone + acetate; 4-methylumbelliferyl acetate + H2O -> 4-methylumbelliferol + acetate; 4-methylumbelliferyl butyrate + H2O -> 4-methylumbelliferone + butyrate; 4-methylumbelliferyl heptanoate + H2O -> 4-methylumbelliferone + heptanoate; 4-nitroacetanilide + H2O -> ?; 4-nitrophenyl acetate + H2O -> 4-nitrophenol + acetate; 4-nitrophenyl butyrate + H2O -> 4-nitrophenol + butyrate; 4-nitrophenyl butyrate + H2O -> 4-nitrophenol + butyrate (best substrate); 4-nitrophenyl hexanoate + H2O -> 4-nitrophenol + hexanoate; 4-nitrophenyl methylphosphonate + H2O -> 4-nitrophenol + methylphosphonate; 4-nitrophenyl octanoate + H2O -> 4-nitrophenol + octanoate; benzyl acetate + H2O -> benzyl alcohol + acetate; cyclohexyl 4-nitrophenyl methylphosphonate + H2O -> ?; ethyl (4-nitrophenyl)acetate + H2O -> ethanol + (4-nitrophenyl)acetate; ethyl (naphthalen-2-yl)acetate + H2O -> (naphthalen-2-yl)acetate + ethanol; ethyl 4-nitrophenyl methylphosphonate + H2O -> ?; ethyl butyrylacetate + H2O -> ?; indoxyl acetate + H2O -> indol-3-ol + acetate; isobutyl 4-nitrophenyl methylphosphonate + H2O -> ?; isobutyl 4-nitrophenyl methylphosphonate + H2O -> 4-nitrophenol + isobutyl methylphosphonate; isopropyl 4-nitrophenyl methylphosphonate + H2O -> ?; methyl paraoxon + H2O -> ?; paraoxon + H2O -> diethylphosphate + 4-nitrophenol; phenyl acetate + H2O -> phenol + acetate
Metals and ions: Fe2+ (contains iron); Mn2+ (contains Mn2+); Zn2+ (contains Zn2+)
KM: 0.024 mM for 4-methylumbelliferyl heptanoate (in 2.5 mM Bicine buffer, pH 8.3, at 30°C); 0.033 mM for 4-nitrophenyl octanoate (in 2.5 mM Bicine buffer, pH 8.3, at 30°C); 0.048 mM for 4-nitrophenyl hexanoate (in 2.5 mM Bicine buffer, pH 8.3, at 30°C); 0.056 mM for 4-nitrophenyl butyrate (in 2.5 mM Bicine buffer, pH 8.3, at 30°C); 0.11 mM for paraoxon (in 2.5 mM Bicine buffer, pH 8.3, at 30°C); 0.16 mM for 4-Methylumbelliferyl butyrate (in 2.5 mM Bicine buffer, pH 8.3, at 30°C); 0.18 mM for 1-naphthyl butyrate (in 2.5 mM Bicine buffer, pH 8.3, at 30°C); 0.22 mM for ethyl 4-nitrophenyl methylphosphonate (in 2.5 mM Bicine buffer, pH 8.3, at 30°C); 0.24 mM for 4-methylumbelliferyl acetate (in 2.5 mM Bicine buffer, pH 8.3, at 30°C); 0.33 mM for ethyl butyrylacetate (in 2.5 mM Bicine buffer, pH 8.3, at 30°C); 0.4 mM for 2-naphthyl acetate (in 2.5 mM Bicine buffer, pH 8.3, at 30°C); 0.42 mM for methyl paraoxon (in 2.5 mM Bicine buffer, pH 8.3, at 30°C); 0.42 mM for ethyl 4-nitrophenyl acetate (in 2.5 mM Bicine buffer, pH 8.3, at 30°C); 0.52 mM for 4-nitrophenyl acetate (in 2.5 mM Bicine buffer, pH 8.3, at 30°C); 0.56 mM for 2-naphthyl propionate (in 2.5 mM Bicine buffer, pH 8.3, at 30°C); 0.62 mM for ethyl 2-naphthyl acetate (in 2.5 mM Bicine buffer, pH 8.3, at 30°C); 0.64 mM for 1-naphthyl acetate (in 2.5 mM Bicine buffer, pH 8.3, at 30°C); 0.65 mM for 4-nitroacetanilide (in 2.5 mM Bicine buffer, pH 8.3, at 30°C); 0.7 mM for isobutyl 4-nitrophenyl methylphosphonate (in 2.5 mM Bicine buffer, pH 8.3, at 30°C); 0.9 mM for 1,4-diacetoxybenzene (in 2.5 mM Bicine buffer, pH 8.3, at 30°C); 1.2 mM for 4-methylbenzyl acetate (in 2.5 mM Bicine buffer, pH 8.3, at 30°C); 1.2 mM for isopropyl 4-nitrophenyl methylphosphonate (in 2.5 mM Bicine buffer, pH 8.3, at 30°C); 1.6 mM for Benzyl acetate (in 2.5 mM Bicine buffer, pH 8.3, at 30°C); 1.6 mM for 4'-chloroacetanilide (in 2.5 mM Bicine buffer, pH 8.3, at 30°C); 1.8 mM for 3-acetoxypyridine (in 2.5 mM Bicine buffer, pH 8.3, at 30°C); 1.9 mM for indoxyl acetate (in 2.5 mM Bicine buffer, pH 8.3, at 30°C); 2.8 mM for phenyl acetate (in 2.5 mM Bicine buffer, pH 8.3, at 30°C)
kcat: 0.063 s-1 for 4-methylumbelliferyl heptanoate (in 2.5 mM Bicine buffer, pH 8.3, at 30°C); 0.1 s-1 for 4'-chloroacetanilide (in 2.5 mM Bicine buffer, pH 8.3, at 30°C); 0.36 s-1 for 4-nitroacetanilide (in 2.5 mM Bicine buffer, pH 8.3, at 30°C); 0.5 s-1 for 4-nitrophenyl octanoate (in 2.5 mM Bicine buffer, pH 8.3, at 30°C); 0.65 s-1 for 4-methylumbelliferyl acetate (in 2.5 mM Bicine buffer, pH 8.3, at 30°C); 0.79 s-1 for ethyl butyrylacetate (in 2.5 mM Bicine buffer, pH 8.3, at 30°C); 1.3 s-1 for paraoxon (in 2.5 mM Bicine buffer, pH 8.3, at 30°C); 1.7 s-1 for ethyl 2-naphthyl acetate (in 2.5 mM Bicine buffer, pH 8.3, at 30°C); 1.8 s-1 for ethyl 4-nitrophenyl acetate (in 2.5 mM Bicine buffer, pH 8.3, at 30°C); 2.1 s-1 for methyl paraoxon (in 2.5 mM Bicine buffer, pH 8.3, at 30°C); 2.3 s-1 for indoxyl acetate (in 2.5 mM Bicine buffer, pH 8.3, at 30°C); 2.5 s-1 for Benzyl acetate (in 2.5 mM Bicine buffer, pH 8.3, at 30°C); 3.1 s-1 for isopropyl 4-nitrophenyl methylphosphonate (in 2.5 mM Bicine buffer, pH 8.3, at 30°C); 4.3 s-1 for 3-acetoxypyridine (in 2.5 mM Bicine buffer, pH 8.3, at 30°C); 4.8 s-1 for 1-naphthyl acetate (in 2.5 mM Bicine buffer, pH 8.3, at 30°C); 4.9 s-1 for 4-Methylumbelliferyl butyrate (in 2.5 mM Bicine buffer, pH 8.3, at 30°C); 6.5 s-1 for 4-nitrophenyl hexanoate (in 2.5 mM Bicine buffer, pH 8.3, at 30°C); 8 s-1 for isobutyl 4-nitrophenyl methylphosphonate (in 2.5 mM Bicine buffer, pH 8.3, at 30°C); 9 s-1 for 1-naphthyl butyrate (in 2.5 mM Bicine buffer, pH 8.3, at 30°C); 30 s-1 for phenyl acetate (in 2.5 mM Bicine buffer, pH 8.3, at 30°C); 40 s-1 for 2-naphthyl acetate (in 2.5 mM Bicine buffer, pH 8.3, at 30°C); 47 s-1 for 4-methylbenzyl acetate (in 2.5 mM Bicine buffer, pH 8.3, at 30°C); 50 s-1 for 4-nitrophenyl butyrate (in 2.5 mM Bicine buffer, pH 8.3, at 30°C); 83 s-1 for 2-naphthyl propionate (in 2.5 mM Bicine buffer, pH 8.3, at 30°C); 84 s-1 for ethyl 4-nitrophenyl methylphosphonate (in 2.5 mM Bicine buffer, pH 8.3, at 30°C); 108 s-1 for 1,4-diacetoxybenzene (in 2.5 mM Bicine buffer, pH 8.3, at 30°C); 120 s-1 for 4-nitrophenyl acetate (in 2.5 mM Bicine buffer, pH 8.3, at 30°C)
kcat/KM: 0.063 mM-1 s-1 for 4'-chloroacetanilide (in 2.5 mM Bicine buffer, pH 8.3, at 30°C); 0.21 mM-1 s-1 for cyclohexyl 4-nitrophenyl methylphosphonate (in 2.5 mM Bicine buffer, pH 8.3, at 30°C); 0.25 mM-1 s-1 for 2-phenethyl acetate (in 2.5 mM Bicine buffer, pH 8.3, at 30°C); 0.47 mM-1 s-1 for 2-thionaphthyl acetate (in 2.5 mM Bicine buffer, pH 8.3, at 30°C); 0.55 mM-1 s-1 for 4-nitroacetanilide (in 2.5 mM Bicine buffer, pH 8.3, at 30°C); 1.2 mM-1 s-1 for indoxyl acetate (in 2.5 mM Bicine buffer, pH 8.3, at 30°C); 2.4 mM-1 s-1 for 3-acetoxypyridine (in 2.5 mM Bicine buffer, pH 8.3, at 30°C); 2.4 mM-1 s-1 for ethyl butyrylacetate (in 2.5 mM Bicine buffer, pH 8.3, at 30°C); 2.6 mM-1 s-1 for 4-methylumbelliferyl heptanoate (in 2.5 mM Bicine buffer, pH 8.3, at 30°C); 2.6 mM-1 s-1 for isopropyl 4-nitrophenyl methylphosphonate (in 2.5 mM Bicine buffer, pH 8.3, at 30°C); 2.7 mM-1 s-1 for 4-methylumbelliferyl acetate (in 2.5 mM Bicine buffer, pH 8.3, at 30°C); 2.8 mM-1 s-1 for ethyl 2-naphthyl acetate (in 2.5 mM Bicine buffer, pH 8.3, at 30°C); 4.3 mM-1 s-1 for ethyl 4-nitrophenyl acetate (in 2.5 mM Bicine buffer, pH 8.3, at 30°C); 5 mM-1 s-1 for methyl paraoxon (in 2.5 mM Bicine buffer, pH 8.3, at 30°C); 7.5 mM-1 s-1 for 1-naphthyl acetate (in 2.5 mM Bicine buffer, pH 8.3, at 30°C); 11 mM-1 s-1 for phenyl acetate (in 2.5 mM Bicine buffer, pH 8.3, at 30°C); 11 mM-1 s-1 for isobutyl 4-nitrophenyl methylphosphonate (in 2.5 mM Bicine buffer, pH 8.3, at 30°C); 12 mM-1 s-1 for paraoxon (in 2.5 mM Bicine buffer, pH 8.3, at 30°C); 15 mM-1 s-1 for 4-nitrophenyl octanoate (in 2.5 mM Bicine buffer, pH 8.3, at 30°C); 31 mM-1 s-1 for 4-Methylumbelliferyl butyrate (in 2.5 mM Bicine buffer, pH 8.3, at 30°C); 38 mM-1 s-1 for 4-methylbenzyl acetate (in 2.5 mM Bicine buffer, pH 8.3, at 30°C); 100 mM-1 s-1 for 2-naphthyl acetate (in 2.5 mM Bicine buffer, pH 8.3, at 30°C); 130 mM-1 s-1 for 4-nitrophenyl hexanoate (in 2.5 mM Bicine buffer, pH 8.3, at 30°C); 130 mM-1 s-1 for 1,4-diacetoxybenzene (in 2.5 mM Bicine buffer, pH 8.3, at 30°C); 150 mM-1 s-1 for 2-naphthyl propionate (in 2.5 mM Bicine buffer, pH 8.3, at 30°C); 160 mM-1 s-1 for Benzyl acetate (in 2.5 mM Bicine buffer, pH 8.3, at 30°C); 230 mM-1 s-1 for 4-nitrophenyl acetate (in 2.5 mM Bicine buffer, pH 8.3, at 30°C); 380 mM-1 s-1 for ethyl 4-nitrophenyl methylphosphonate (in 2.5 mM Bicine buffer, pH 8.3, at 30°C); 500 mM-1 s-1 for 1-naphthyl butyrate (in 2.5 mM Bicine buffer, pH 8.3, at 30°C); 880 mM-1 s-1 for 4-nitrophenyl butyrate (in 2.5 mM Bicine buffer, pH 8.3, at 30°C)
Variants: E175K (the mutant shows 10fold reduced Mn2+ content compared to the wild type enzyme)
Subunits: homotetramer
Crystal structure: sitting drop vapor diffusion method, using 25% (w/v) PEG 3350, 0.2 M MgCl2, and 0.1 M Tris, pH 8.5
Cloning: expressed in Escherichia coli BL21(DE3) cells
Purification: HisTrap HP column chromatography and Superdex 200 gel filtration
Names used: Rsp3690